# GABA-A receptor, alpha5-beta2-gamma2
Organism: Homo sapiens
Complex Portal accession: CPX-8576
Also called: Gamma-aminobutyric acid (GABA-A) receptor; GABA-A alpha5/beta2/gamma2 receptor; GABRA5/GABRB2/GABRG2 receptor; GABA-A (a5-b2-g2) receptor
Assembly: Heteropentamer

Ligand-gated chloride channel which acts as the main driver of fast inhibitory neurotransmission in the nervous system. GABA (CHEBI:16865), the major inhibitory neurotransmitter in the vertebrate brain, mediates neuronal inhibition by binding to the GABA/benzodiazepine receptor and opening a chloride ion-selective pore. GABA-A receptor assemble in specific combinations of receptor subunits from a pool of nineteen in a cell-type specific manner, giving rise to receptors with distinct distributions and functions in both physiological and disease states. Predominantly expressed in the cerebral cortex, the GABA-A, alpha-5 receptor subtypes constitute less than 5% of the entire receptor population but up to 25% of the receptor subtype are located in the crucial learning and memory-associated area of the brain; the hippocampus. Largely absent at GABAergic synapses, exhibit little synaptic phasic inhibition, but abundant in the dendritic regions of extrasynaptic sites, and mediate tonic inhibition with continuously occurring smaller amplitude. Their many allosteric sites, which bind compounds with anticonvulsant, anti-anxiety, analgesic, sedative and anaesthetic properties make GABA-A receptors attractive drug targets: 1) Positive allosteric modulation of GABA-A alpha-5 receptor subtypes can selectively decrease hippocampal activity and reverse psychosis-like physiological and behavioural changes in rats; may potentially help treat patients with post-traumatic stress disorder (PTSD) and comorbid psychosis; allopregnanolone (CHEBI:50169), a naturally occurring progesterone derivative, is a PAM referred to as brexanolone when used for the medical treatment of moderate to severe postpartum depression. 2) Negative-allosteric modulators for reducing their tonic inhibition have been shown to enhance learning and memory in neurological disorders such as schizophrenia, Down syndrome, and autism with a possible alternative benzodiazepine binding site.

Properties: Most GABAA receptors contain one type of alpha and beta subunit, and a single gamma polypeptide in a ratio of 2:2:1; GABA-A receptor, alpha-5/beta-2/gamma-2 (a5b2g2) assembly is thought to contain 2 x a5, 2 x b2 and 1 x g2 subunits, arranged around a central chloride ion channel in a symmetrical fashion. Neurotransmitter binding site is typically at the extracellular interface between two neighboring subunits, where the principal face (+) is made up of three loops (A, B, and C), and the complementary face (-) of three beta-strands and one loop (D, E, F, or G). Binding sites for GABA and benzodiazepine are thought to be at the b2+/a5- and a5+/g2- at the principal and complementary interfaces, respectively. Receptor components comprise an extracellular domain (ECD) rich in beta-sheets, a transmembrane domain (TMD) consisting of four alpha helices, and two intracellular, unstructured loops; a short M1–2 and a longer M3–4 loop, connecting the alpha-helices. The ECDs harbor the sites for the natural agonist GABA and drugs, such as benzodiazepines, while the TMD hosts the binding site for allosteric modulators such as endogenous neurosteroids.

Gene Ontology: GABA-A receptor activity (GO:0004890); extracellular ligand-gated monoatomic ion channel activity (GO:0005230); chloride channel activity (GO:0005254); gamma-aminobutyric acid signaling pathway (GO:0007214); benzodiazepine receptor activity (GO:0008503); GABA-A receptor complex (GO:1902711)

Components:
- GABRG2 (Gamma-aminobutyric acid receptor subunit gamma-2, UniProt P18507), 1 copy
- GABRA5 (Gamma-aminobutyric acid receptor subunit alpha-5, UniProt P31644), 2 copies
- GABRB2 (Gamma-aminobutyric acid receptor subunit beta-2, UniProt P47870), 2 copies

Ligands: Allopregnanolone (CHEBI:50169)
Agonists: Gamma-aminobutyric acid (CHEBI:16865)
Disease: Implicated in a variety of neurological and neuropsychiatric disorders resulting from the dysregulation of GABAergic synapses, including autism, Down syndrome, schizophrenia, stress and mood disorders. Increased activation of GABA-A alpha-5 receptor subtypes hinders learning and memory.
Rhea reactions: RHEA:29823
ChEMBL targets: CHEMBL4523641
Evidence: biological system reconstruction evidence based on paralogy evidence used in manual assertion (ECO:0005546)
References: PMID 28232865, PMID 30607899, PMID 37892178